Regulated operon: yxeC
Organism: Bacillus subtilis 168
Source: DBTBS 4.1

Genes
Genes Synonyms Direction Genome position Function COG ID
yxeC
- 4066607..4067005

 

Operon evidence: Northern blotting (0.5 kb transcript); upstream and downstream gene are on the opposite strand
Reference: Yoshida K, et al. (2000)

Promoters

No Data

Terminator

Terminator sequence Absolute position Position from stop codon Free energy [kcal/mol] Downstream of
AAAAAAAGCTCAACACTCGCATTGTGTTGAGCTTTTTATATGTTACTG
       >>>>>>>>>       <<<<<<<<<
4066574..4066598
9..33
-13.5
yxeC
